Pentachlorophenol
Drosophila melanogaster, Comparative Toxicogenomics Database, MeSH D010416

Pentachlorophenol results in increased expression of mRNA:
- lncRNA:Hsromega (PMID 11673846)
